Kinetic measurements of one enzymatic reaction
Archaeoglobus fulgidus: inositol-phosphate phosphatase (EC 3.1.3.25), suhB (O30298). Source: NADP(H) phosphatase activities of archaeal inositol monophosphatase and eubacterial 3'-phosphoadenosine 5'-phosphate phosphatase (PMID 17616624).
  forward direction; rate law Michaelis-Menten; recombinant; pH 8.5, 85 °C; Km(myo-Inositol phosphate) 0.00018 ± 3e-05 M, kcat 28.7 ± 3.4 s^-1, kcat/Km(myo-Inositol phosphate) 1.6e+05 ± 3.3e+04 M^-1 s^-1
  forward direction; inhibited by LiCl
Bos taurus: inositol-phosphate phosphatase (EC 3.1.3.25).
  forward direction; rate law Michaelis-Menten; pH 7.4, 37 °C; Vmax 1.117e-07 mol s^-1 g^-1, concentration(myo-Inositol phosphate) 0 to 0.0002 M, Km(myo-Inositol phosphate) 8.9e-05 M
Escherichia coli: inositol-phosphate phosphatase (EC 3.1.3.25).
  forward direction; recombinant; pH 8, 37 °C; Vmax 5.633e-05 ± 1e-06 mol s^-1 g^-1, concentration(myo-Inositol phosphate) 3e-05 to 0.002 M, Km(myo-Inositol phosphate) 6.9e-05 ± 1e-05 M, concentration(Mg2+) 0.006 M
Escherichia coli: inositol-phosphate phosphatase (EC 3.1.3.25), suhB (P0ADG4). Source: Overexpression, purification, and analysis of complementation behavior of E. coli SuhB protein: comparison with bacterial and archaeal inositol monophosphatases (PMID 10747806).
  forward direction; cofactor Mg2+; recombinant; pH 8, 70 °C; Vmax 0.00046 ± 2.333e-05 mol s^-1 g^-1, concentration(myo-Inositol phosphate) 3e-05 to 0.002 M, concentration(Mg2+) 0.006 M, Km(myo-Inositol phosphate) 9.2e-05 ± 1.8e-05 M
Homo sapiens: inositol-phosphate phosphatase (EC 3.1.3.25), IMPA1 (P29218). Source: Involvement of endoplasmic reticulum stress in a novel Classic Galactosemia model (PMID 17643331).
  forward direction; rate law Michaelis-Menten; recombinant; pH 9, 25 °C; concentration(myo-Inositol phosphate) 0.0002 to 0.0015 M, Km(myo-Inositol phosphate) 0.0013 M
  forward direction; inhibited by Galactose 1-phosphate; rate law Michaelis-Menten; recombinant; pH 9, 25 °C; concentration(Galactose 1-phosphate) 0.01 to 0.075 M, Km(myo-Inositol phosphate) 0.00327 M, concentration(myo-Inositol phosphate) 0.0002 to 0.0015 M
Methanocaldococcus jannaschii: inositol-phosphate phosphatase (EC 3.1.3.25), suhB (Q57573). Source: NADP(H) phosphatase activities of archaeal inositol monophosphatase and eubacterial 3'-phosphoadenosine 5'-phosphate phosphatase (PMID 17616624).
  forward direction; rate law Michaelis-Menten; recombinant; pH 8.5, 85 °C; kcat 4.1 ± 0.3 s^-1, kcat/Km(myo-Inositol phosphate) 4000 ± 600 M^-1 s^-1, Km(myo-Inositol phosphate) 0.00102 ± 0.00013 M
Mycobacterium tuberculosis: inositol-phosphate phosphatase (EC 3.1.3.25), cysQ (P9WKJ1). Source: Rv2131c gene product: an unconventional enzyme that is both inositol monophosphatase and fructose-1,6-bisphosphatase (PMID 16325768).
  forward direction; cofactor Mg2+; rate law Michaelis-Menten; recombinant; pH 9.3, 37 °C; Vmax 0.000115 ± 9.333e-06 M s^-1 g^-1, concentration(Mg2+) 0.01 M, Km(myo-Inositol) 0.00022 ± 3e-05 M, concentration(myo-Inositol) 0 to 0.0004 M, concentration(unknown compound) 0.01 mg/ml
  forward direction; inhibited by Li+; cofactor Mg2+

Reaction: H2O + myo-Inositol phosphate <-> Phosphate + myo-Inositol (SABIO-RK)